RTK/RAF/MAPK signaling in melanoma and its effects on immune cell activity
The evolution of BRAF-targeted therapies in melanoma: overcoming hurdles and unleashing novel strategies. Saber Imani, et al. Front Oncol. 2024;14(NA). PMC11582033, F1

RTK/RAF/MAPK signaling in melanoma and its effects on immune cell activity. Receptor tyrosine kinase (RTK) upregulation enhances the RAF/MAPK pathway, leading to increased TGF-β secretion by melanoma cells. TGF-β promotes the transition of CD4+ T cells to regulatory T cells (Tregs) and the polarization of M1 to M2 tumor-associated macrophages (TAMs), facilitating tumor progression and immune evasion. Additionally, immune checkpoints PD-L1 and CD80/CD86 on melanoma cells bind to their counterparts PD-1 and CTLA4, respectively, to suppress immune cell activity against tumor cells. Consequently, immunotherapies targeting these immune checkpoints can significantly improve the treatment of melanoma

Candidate Homo sapiens genes, from OCR of the figure and alias matching: BRAF, CD4, CD80, CD86
